L-methionine biosynthesis via salvage pathway in Yersinia enterocolitica serotype O:8 / biotype 1B (strain NCTC 13174 / 8081)

Class: Amino-acid biosynthesis

Sub-pathway: S-methyl-5-thio-alpha-D-ribose 1-phosphate from S-methyl-5'-thioadenosine (hydrolase route)
Step 1 of 2: 5'-methylthioadenosine/S-adenosylhomocysteine nucleosidase, gene mtnN (YE0739), UniProt A1JJQ6, EC 3.2.2.9
  S-adenosyl-L-homocysteine + H2O = S-(5-deoxy-D-ribos-5-yl)-L-homocysteine + adenine [RHEA:17805]
  S-methyl-5'-thioadenosine + H2O = 5-(methylsulfanyl)-D-ribose + adenine [RHEA:13617]
  5'-deoxyadenosine + H2O => 5-deoxy-D-ribose + adenine [RHEA:29859]
  Function: Catalyzes the irreversible cleavage of the glycosidic bond in both 5'-methylthioadenosine (MTA) and S-adenosylhomocysteine (SAH/AdoHcy) to adenine and the corresponding thioribose, 5'-methylthioribose and S-ribosylhomocysteine, respectively. Also cleaves 5'-deoxyadenosine, a toxic by-product of radical S-adenosylmethionine (SAM) enzymes, into 5-deoxyribose and adenine. Thus, is required for in vivo function of the radical SAM enzymes biotin synthase and lipoic acid synthase, that are inhibited by 5'-deoxyadenosine accumulation.
  Evidence for the pathway: by sequence model
Step 2 of 2: Methylthioribose kinase, gene mtnK (YE3228), UniProt A1JP08, EC 2.7.1.100
  5-(methylsulfanyl)-D-ribose + ATP = 5-(methylsulfanyl)-alpha-D-ribose 1-phosphate + ADP + H(+) [RHEA:22312]
  Function: Catalyzes the phosphorylation of methylthioribose into methylthioribose-1-phosphate.
  Evidence for the pathway: by sequence model

Sub-pathway: L-methionine from S-methyl-5-thio-alpha-D-ribose 1-phosphate
Step 1 of 6: Methylthioribose-1-phosphate isomerase, gene mtnA (YE3230), UniProt A1JP09, EC 5.3.1.23
  5-(methylsulfanyl)-alpha-D-ribose 1-phosphate = 5-(methylsulfanyl)-D-ribulose 1-phosphate [RHEA:19989]
  Evidence for the pathway: by sequence model
Step 2 of 6: Methylthioribulose-1-phosphate dehydratase, gene mtnB (YE3233), UniProt A1JP13, EC 4.2.1.109
  5-(methylsulfanyl)-D-ribulose 1-phosphate = 5-methylsulfanyl-2,3-dioxopentyl phosphate + H2O [RHEA:15549]
  Cofactors: Zn(2+)
  Evidence for the pathway: by sequence model
Step 3 of 6: Enolase-phosphatase E1, gene mtnC (YE3232), UniProt A1JP11, EC 3.1.3.77
  5-methylsulfanyl-2,3-dioxopentyl phosphate + H2O = 1,2-dihydroxy-5-(methylsulfanyl)pent-1-en-3-one + phosphate [RHEA:21700]
  Cofactors: Mg(2+)
  Evidence for the pathway: by sequence model
Step 4 of 6: Enolase-phosphatase E1, gene mtnC (YE3232), UniProt A1JP11, EC 3.1.3.77
  5-methylsulfanyl-2,3-dioxopentyl phosphate + H2O = 1,2-dihydroxy-5-(methylsulfanyl)pent-1-en-3-one + phosphate [RHEA:21700]
  Cofactors: Mg(2+)
  Evidence for the pathway: by sequence model
Step 5 of 6: Acireductone dioxygenase, gene mtnD (YE3231), UniProt A1JP10, EC 1.13.11.54, 1.13.11.53
  1,2-dihydroxy-5-(methylsulfanyl)pent-1-en-3-one + O2 = 3-(methylsulfanyl)propanoate + CO + formate + 2 H(+) [RHEA:14161]
  1,2-dihydroxy-5-(methylsulfanyl)pent-1-en-3-one + O2 = 4-methylsulfanyl-2-oxobutanoate + formate + 2 H(+) [RHEA:24504]
  Cofactors: Fe(2+), Ni(2+)
  Evidence for the pathway: by sequence model
